Sucrose Metabolism in Thermotoga maritima MSB8
Subsystem of iLJ478, a genome-scale metabolic model of Thermotoga maritima MSB8. It holds 1 reaction and 3 genes.

1. Sucrose hydrolyzing enzyme, EC 3.2.1.26, 3.2.1.10, 2.4.1.9, 2.4.1.10, 3.2.1.48, 3.2.1.20, 2.4.1.4
   H2O + Sucrose -> D-Fructose + D-Glucose  (cytosol)
   Genes: TM1414 or (TM1068 or TM0752)